N4x-N4y:*-C8y:C8y+C8y-C8y+C8y
KEGG reaction class RC03618 (atom-type changes at the reaction centre, the different atoms and the matched atoms)

Substrate-product pairs
- Aetokthonotoxin / 2,3,5-Tribromoindole

Reactions
- 5,7-Dibromoindole-3-carbonitrile + 2,3,5-Tribromoindole <=> Aetokthonotoxin (R13748)

Pathways
- Biosynthesis of various other secondary metabolites (rn00997)
- Metabolic pathways (rn01100)
- Biosynthesis of secondary metabolites (rn01110)

Orthologs
- aetokthonotoxin synthase (K29231)
